MNXR196907: reaction in the MetaNetX namespace

Reaction: preandiloid A + Acceptor = preandiloid B + a reduced two electron carrier
Not balanced or not checked.
Compounds:
- preandiloid A (MNXM1368236; chebi:232432), C25H34O5, charge 0, SMILES CC1=C2O[C@@]3(C)CC[C@H]4C(C)(C)[C@@H](O)CC[C@]4(C)[C@@H]3C[C@]2(C)C2=C(C(=O)OC2)C1=O
- Acceptor (MNXM8975; keggC:C00028)
- preandiloid B (MNXM1368238; chebi:232433), C25H32O5, charge 0, SMILES CC1=C2O[C@@]3(C)CC[C@H]4C(C)(C)C(=O)CC[C@]4(C)[C@@H]3C[C@]2(C)C2=C(C(=O)OC2)C1=O
- a reduced two electron carrier (MNXM36; metacycM:Donor-H2), H4*, charge 0, SMILES [H][*]([H])([H])[H]
EC numbers: 1.1.99

The same reaction in each source database:
- MetaCyc RXN-16084: preandiloid A + an oxidized electron carrier => preandiloid B + a reduced two electron carrier
